Text mining of the figure suggests these Homo sapiens genes: MERTK, TAM, CGAS, IRF3, DLAT, FDX1

Caption: Schematic overview of the preparation method and working mechanism of CG/MC/U-M for metastatic adrenal cortical carcinoma (ACC).The CG/MC/U-M nanoassembly releases Cu²⁺ to induce cuproptosis and mitochondrial damage, leading to mtDNA release into the cytosol. Concurrently, released Mn²⁺ acts as a cGAS cofactor, enhancing cGAS-STING pathway activation. This promotes type I interferon production and dendritic cell maturation, synergistically reshaping the immunosuppressive tumor microenvironment and boosting antitumor immunity
Paper: Nanomedicine leverages cuproptosis-mediated cGAS-STING activation to enhance antitumor immunity. Chunfei Li, et al. J Nanobiotechnology. 2026;24(NA). PMC13020109, F10
Pathway figure: The preparation method and working mechanism of CG/MC/U-M for metastatic adrenal cortical carcinoma (ACC)
